2-deoxy-D-ribose 1-phosphate degradation in Bacillus cereus (strain 03BB102)

Class: Carbohydrate degradation

Sub-pathway: D-glyceraldehyde 3-phosphate and acetaldehyde from 2-deoxy-alpha-D-ribose 1-phosphate
Step 1 of 2: Phosphopentomutase, gene deoB (BCA_4199), UniProt C1EQW1, EC 5.4.2.7
  2-deoxy-alpha-D-ribose 1-phosphate = 2-deoxy-D-ribose 5-phosphate [RHEA:27658]
  alpha-D-ribose 1-phosphate = D-ribose 5-phosphate [RHEA:18793]
  Cofactors: Mn(2+)
  Location: Cytoplasm
  Function: Isomerase that catalyzes the conversion of deoxy-ribose 1-phosphate (dRib-1-P) and ribose 1-phosphate (Rib-1-P) to deoxy-ribose 5-phosphate (dRib-5-P) and ribose 5-phosphate (Rib-5-P), respectively.
  Evidence for the pathway: by sequence model
Step 2 of 2: Deoxyribose-phosphate aldolase, gene deoC (BCA_1960), UniProt C1EQH0, EC 4.1.2.4
  2-deoxy-D-ribose 5-phosphate = D-glyceraldehyde 3-phosphate + acetaldehyde [RHEA:12821]
  Location: Cytoplasm
  Function: Catalyzes a reversible aldol reaction between acetaldehyde and D-glyceraldehyde 3-phosphate to generate 2-deoxy-D-ribose 5-phosphate.
  Evidence for the pathway: by sequence model
